Glycine biosynthesis in Lactobacillus johnsonii (strain CNCM I-12250 / La1 / NCC 533)

Class: Amino-acid biosynthesis

Sub-pathway: glycine from L-serine
Step 1 of 1: Serine hydroxymethyltransferase, gene glyA (LJ_0263), UniProt Q74LC1, EC 2.1.2.1
  (6R)-5,10-methylene-5,6,7,8-tetrahydrofolate + glycine + H2O = (6S)-5,6,7,8-tetrahydrofolate + L-serine [RHEA:15481]
  Cofactors: pyridoxal 5'-phosphate
  Location: Cytoplasm
  Evidence for the pathway: by sequence model
